Pathway figure: Biological consequences of methylation on Rho-RhoGDI interaction
Paper: RHO methylation matters. Ian Cushman, et al. Cell Adh Migr. 2011 Jan-Feb;5(1):11-15. PMC3038089, F2
Possible Homo sapiens genes, matched automatically to the figure's text: ICMT, RHO, OTP

Caption: Biological consequences of methylation on Rho-RhoGDI interaction. (A) During the final step of the prenylation pathway, Icmt methylates Rho proteins. Due to methylation, the relative binding interaction between RhoA and RhoGDI is decreased, allowing RhoGEF to displace RhoGDI and activate Rho. The RhoGEF mediated exchange of GDP by GTP results in activated Rho and increased Rho signaling and Rho-mediated events. (B) When Icmt activity is decreased, Rho proteins are not methylated and the binding affinity of RhoGDI to Rho proteins is increased. The increased binding of RhoGDI impairs the ability of RhoGEF to bind and activate Rho proteins, thus inhibiting Rho signaling and Rho-mediated biology.
